Reaction: cis-3-Octenoyl-CoA <-> trans-Oct-2-enoyl-CoA (SABIO-RK)
MetaNetX Reaction: MNXR125036
Rhea Reaction: 46047 46046 46044 46045

Escherichia coli: dodecenoyl-CoA isomerase (EC 5.3.3.8), fadB (P21177), fadA (P21151), fadB (P21177). Source: Association of both enoyl coenzyme A hydratase and 3-hydroxyacyl coenzyme A epimerase with an active site in the amino-terminal domain of the multifunctional fatty acid oxidation protein from Escherichia coli (PMID 8454629).
  cis-3-Octenoyl-CoA => trans-Oct-2-enoyl-CoA; rate law Michaelis-Menten; recombinant; pH 8, 25 °C; kcat 48 s^-1, Km(cis-3-Octenoyl-CoA) 4e-06 M
  cis-3-Octenoyl-CoA => trans-Oct-2-enoyl-CoA
Rattus norvegicus: Transposing C=C Bonds (EC 5.3.3), Acadm (P08503). Source: Intrinsic isomerase activity of medium-chain acyl-CoA dehydrogenase (PMID 15850406).
  cis-3-Octenoyl-CoA => trans-Oct-2-enoyl-CoA; recombinant; pH 7.5, 25 °C; concentration(cis-3-Octenoyl-CoA) 0 to 5e-05 M, kcat/Km(cis-3-Octenoyl-CoA) 530 M^-1 s^-1, kcat 0.016 ± 0.002 s^-1, Km(cis-3-Octenoyl-CoA) 3e-05 ± 9e-06 M, Vmax 0.0003667 ± 5e-05 mol s^-1 g^-1
Rattus norvegicus: dodecenoyl-CoA isomerase (EC 5.3.3.8), Ehhadh (P07896). Source: Functional characterization of Delta3,Delta2-enoyl-CoA isomerases from rat liver (PMID 11781327).
  cis-3-Octenoyl-CoA => trans-Oct-2-enoyl-CoA; tissue liver; rate law Michaelis-Menten; pH 8, 25 °C; kcat 2.4 ± 0.21 s^-1, Km(cis-3-Octenoyl-CoA) 3.2e-05 ± 6.3e-06 M, kcat/Km(cis-3-Octenoyl-CoA) 7.5e+04 M^-1 s^-1
Rattus norvegicus: dodecenoyl-CoA isomerase (EC 5.3.3.8), Eci1 (P23965). Source: Functional characterization of Delta3,Delta2-enoyl-CoA isomerases from rat liver (PMID 11781327).
  cis-3-Octenoyl-CoA => trans-Oct-2-enoyl-CoA; tissue liver; rate law Michaelis-Menten; pH 8, 25 °C; Km(cis-3-Octenoyl-CoA) 0.00015 ± 2.4e-05 M, kcat/Km(cis-3-Octenoyl-CoA) 1.2e+06 M^-1 s^-1, kcat 180 ± 16 s^-1
Rattus norvegicus: dodecenoyl-CoA isomerase (EC 5.3.3.8), Eci2 (Q5XIC0). Source: Functional characterization of Delta3,Delta2-enoyl-CoA isomerases from rat liver (PMID 11781327).
  cis-3-Octenoyl-CoA => trans-Oct-2-enoyl-CoA; tissue liver; rate law Michaelis-Menten; pH 8, 25 °C; Km(cis-3-Octenoyl-CoA) 0.0001 ± 6.8e-06 M, kcat/Km(cis-3-Octenoyl-CoA) 4.5e+05 M^-1 s^-1, kcat 47 ± 1.4 s^-1